Pathway figure: Novel Germline Mutation of ADA2 Gene in Two “Discordant” Homozygous Female Twins Affected by Adenosine Deaminase 2 Deficiency: Description of the Bone-Related Phenotype
Paper: A Novel Germline Mutation of ADA2 Gene in Two “Discordant” Homozygous Female Twins Affected by Adenosine Deaminase 2 Deficiency: Description of the Bone-Related Phenotype. Silvia Vai, et al. Int J Mol Sci. 2021 Aug;22(15):8331. PMC8348276, F1

Caption: (A) Normal integral metabolic purine salvage pathway enables the regulation and availability of purines; (B) Disruption of ADA activity prevents the physiological continuation of the purine pathways with increased levels of Ad and dAd. In grey letters, the deoxy-metabolites branches are reported. ADA2 inactivation determines the stop of the dAD to d-Inosine and Ad to Inosine progression, and consequently the downstream final product represented by uric acid, with upstream accumulation of both dAd and Ad metabolites.
